# CDK1 (cyclin dependent kinase 1)

Organism: Homo sapiens
Source: iPTMnet

Substrates (phosphorylation sites) (222):
- AAK1: T389 (neXtProt); PMID 18234856
- ABI1: S216 (SIGNOR); PMID 21900237
- ABL1: S569 (HPRD); S588 (HPRD); PMID 18452278, 18669648, 18691976, 19651622, 2183353
- AKAP12 (A-kinase anchoring protein 12): T767 (SIGNOR); PMID 23063527
- AMBRA1: S1252 (SIGNOR); T1238 (SIGNOR); PMID 37584777
- AMPH: S272 (HPRD); S276 (HPRD); S285 (HPRD); PMID 11113134
- ANAPC1: S355 (SIGNOR); PMID 14657031
- APLP2: T736 (HPRD); T736 (SIGNOR); PMID 9109675
- AR: S83 (SIGNOR); PMID 21799006
- ATAD5: S653 (SIGNOR); PMID 31875566
- BCL2: S70 (RLIMS-P); T56 (SIGNOR); PMID 24677263, 10766756
- BCL2L1: S62 (UniProt); PMID 19917720
- BCL2L11: S104 (SIGNOR); PMID 22071694
- BIRC5: T34 (HPRD); T34 (SIGNOR); T34 (UniProt); PMID 11069302, 11861764, 16565220, 18691976, 20068231
- BLM: S714 (neXtProt); T766 (neXtProt); PMID 16880735
- BRCA1: S1189 (SIGNOR); S1191 (SIGNOR); S1497 (SIGNOR); PMID 10550055, 19683496
- BRCA2: S3291 (RLIMS-P); S3291 (UniProt); PMID 22797065, 15800615
- BUB1: T609 (HPRD); T609 (SIGNOR); T609 (UniProt); PMID 16760428
- BUB1B: S1043 (neXtProt); S543 (neXtProt); S670 (neXtProt); T620 (SIGNOR); PMID 20016069, 17785528
- CALD1: S724 (HPRD); S744 (HPRD); S759 (HPRD); T638 (HPRD); T730 (HPRD); S489 (HPRD); S509 (HPRD); S524 (HPRD); T403 (HPRD); T495 (HPRD); S469 (HPRD); S504 (HPRD); T383 (HPRD); T475 (HPRD); S463 (HPRD); S483 (HPRD); S498 (HPRD); T377 (HPRD); T469 (HPRD); S494 (HPRD); S514 (HPRD); S529 (HPRD); T409 (HPRD); T500 (HPRD); PMID 12613668, 17924679, 18669648, 19413330, 19415658, 19664995, 20068231, 17287340, 19651622
- CASP8: S387 (SIGNOR); S387 (UniProt); PMID 20937773
- CASP9: T125 (SIGNOR); PMID 16287866, 17466630
- CC2D1A: S208 (UniProt); PMID 16964243
- CCNB1: S126 (UniProt); PMID 12447691
- CDC16: S560 (SIGNOR); PMID 14657031
- CDC23: T565 (SIGNOR); PMID 14657031
- CDC25A: S116 (HPRD); S18 (HPRD); S116 (SIGNOR); S18 (SIGNOR); PMID 12411508, 19413330
- CDC25B: S160 (HPRD); S146 (HPRD); S321 (neXtProt); S160 (SIGNOR); S321 (SIGNOR); PMID 12107172, 20801879
- CDC25C: S122 (HPRD); S168 (HPRD); S214 (HPRD); T130 (HPRD); T48 (HPRD); T67 (HPRD); S122 (SIGNOR); S168 (SIGNOR); S214 (SIGNOR); T130 (SIGNOR); T48 (SIGNOR); T67 (SIGNOR); S122 (UniProt); S214 (UniProt); PMID 8119945, 16964243, 18212344, 18691976, 18669648, 20068231, 10864927, 10037602
- CDC27: S426 (SIGNOR); T446 (SIGNOR); PMID 14657031
- CDC7: T376 (SIGNOR); PMID 10846177
- CDK1: Y19 (HPRD); PMID 15592455, 16497976, 17016520, 18691976, 19413330, 19901323, 20068231
- CDK7: S164 (HPRD); T170 (HPRD); S164 (neXtProt); T170 (neXtProt); S164 (UniProt); PMID 11113184, 18669648, 18691976, 19651622, 20068231, 18212344, 18767875, 19664995, 20166139
- CDKN1B: T187 (SIGNOR); T187 (UniProt); PMID 10931950, 10323868
- CEBPA: S21 (neXtProt); S234 (neXtProt); PMID 20516642, 22797303
- CEBPB: S76 (neXtProt); PMID 15314150
- CEP55: S425 (HPRD); S428 (HPRD); S425 (SIGNOR); S428 (SIGNOR); S425 (UniProt); S428 (UniProt); PMID 16198290, 16964243, 18669648, 18691976, 19413330, 19415658, 20068231, 18452278, 18767875, 19664994, 19691289
- CGAS: S305 (UniProt); PMID 26440888
- CHEK1 (checkpoint kinase 1): S286 (RLIMS-P); S301 (RLIMS-P); S286 (SIGNOR); S301 (SIGNOR); PMID 19837665, 21765472
- CKAP2: T623 (SIGNOR); PMID 19369249
- CREM: S110 (HPRD); S87 (HPRD); S136 (neXtProt); PMID 8404858
- CSNK2A1: S362 (HPRD); S370 (HPRD); T344 (HPRD); T360 (HPRD); S226 (HPRD); S234 (HPRD); T208 (HPRD); T224 (HPRD); S362 (neXtProt); S370 (neXtProt); T344 (neXtProt); T360 (neXtProt); S362 (SIGNOR); S370 (SIGNOR); T344 (SIGNOR); T360 (SIGNOR); S362 (UniProt); S370 (UniProt); T344 (UniProt); T360 (UniProt); PMID 18691976, 20068231, 7592773, 19941816
- CSNK2B: S209 (HPRD); S209 (neXtProt); S209 (SIGNOR); PMID 18669648, 18691976, 19007248, 20068231, 20230923, 7578274, 1939094
- CUX1: S1237 (HPRD); S1270 (HPRD); S1237 (SIGNOR); S1270 (SIGNOR); PMID 11584018
- DCTN1: S212 (UniProt); PMID 20679239
- DCTN6: T186 (UniProt); PMID 23455152
- DDX3X: T204 (SIGNOR); T323 (SIGNOR); PMID 16280325
- DES: S32 (neXtProt); S28 (UniProt); S32 (UniProt); PMID 8439342, 24275569, 24413773
- DLG1: S158 (neXtProt); S443 (neXtProt); S158 (SIGNOR); S443 (SIGNOR); PMID 19066288
- DLGAP5: S618 (UniProt); S642 (UniProt); S67 (UniProt); S839 (UniProt); T329 (UniProt); T401 (UniProt); T402 (UniProt); T639 (UniProt); T759 (UniProt); PMID 15145941
- DNM1L: S616 (UniProt); PMID 18088087
- DNMT1: S154 (SIGNOR); PMID 21565170
- DTL: T464 (UniProt); PMID 23478441
- DUT: S11 (HPRD); PMID 18212344, 19415658, 19651622, 19664995, 20068231, 8631817
- E2F1: S332 (HPRD); S337 (HPRD); S332 (SIGNOR); S337 (SIGNOR); PMID 8087847
- ECT2: T815 (HPRD); T373 (SIGNOR); T444 (SIGNOR); T846 (SIGNOR); T373 (UniProt); T444 (UniProt); T846 (UniProt); PMID 16247472, 18669648, 16170345
- EEF1D: S133 (HPRD); S133 (SIGNOR); PMID 12551973, 17287340, 17924679, 18212344, 18452278, 18669648, 18691976, 18767875, 19413330, 19415658, 19651622, 19664995 and 4 more
- EEF2K: S359 (neXtProt); S359 (SIGNOR); S359 (UniProt); PMID 18337751, 11500363
- EGFR: S1026 (neXtProt); S1026 (SIGNOR); PMID 8360196
- EIF4EBP1: S65 (RLIMS-P); S83 (RLIMS-P); T37 (RLIMS-P); T46 (RLIMS-P); T70 (RLIMS-P); T70 (SIGNOR); PMID 27402756, 11553333
- EIF4G2: T508 (SIGNOR); PMID 29530922
- EML3: T881 (UniProt); PMID 16964243
- EP300: S1038 (RLIMS-P); S2039 (RLIMS-P); PMID 24530506
- EPB41: S712 (UniProt); T60 (UniProt); PMID 15525677
- EPN1: S357 (HPRD); S382 (neXtProt); S382 (UniProt); PMID 10764745
- ERCC6L: T1063 (SIGNOR); PMID 17218258
- ESPL1: S1126 (SIGNOR); PMID 11747808
- EZH2 (enhancer of zeste 2 polycomb repressive complex 2 subunit): T345 (RLIMS-P); T487 (RLIMS-P); T345 (SIGNOR); T487 (SIGNOR); T345 (UniProt); PMID 21123648, 21659531, 20935635
- FANCG: S387 (HPRD); S383 (neXtProt); S387 (neXtProt); T487 (neXtProt); S387 (SIGNOR); PMID 15367677, 9242535
- FEN1: S187 (HPRD); S187 (SIGNOR); PMID 12853968
- FMNL2: S1016 (SIGNOR); PMID 29930204
- FOXK2: S373 (SIGNOR); S428 (SIGNOR); S373 (UniProt); S428 (UniProt); PMID 20810654, 18220336
- FOXM1: T611 (HPRD); T596 (HPRD); T649 (HPRD); S251 (SIGNOR); T611 (SIGNOR); S693 (UniProt); T611 (UniProt); PMID 15024056, 19737929, 19160488
- FOXO1: S249 (SIGNOR); S249 (UniProt); PMID 18408765, 18356527
- GFAP: S8 (HPRD); PMID 12177195, 7822264
- GJA1: S255 (RLIMS-P); PMID 9472011
- GOLGA2: S37 (HPRD); S37 (SIGNOR); PMID 10769027, 16964243, 18669648, 18691976, 19007248, 19691289, 20068231, 9753325
- GPHN: S270 (RLIMS-P); PMID 22778260
- H1-1: T4 (HPRD); PMID 7499230
- HMGA1: T53 (HPRD); T78 (HPRD); T42 (HPRD); T67 (HPRD); S36 (neXtProt); T53 (neXtProt); T78 (neXtProt); S36 (SIGNOR); T53 (SIGNOR); T78 (SIGNOR); PMID 17924679, 18669648, 1939057, 19413330, 19664995, 20068231, 20068230, 17960875
- HMGA2: S44 (HPRD); S59 (HPRD); S44 (SIGNOR); S59 (SIGNOR); PMID 10636877, 18707149, 19413330, 19664994
- IL16: T757 (HPRD); T56 (HPRD); T757 (neXtProt); PMID 12450396
- INCENP: T412 (neXtProt); T59 (neXtProt); T412 (SIGNOR); PMID 16378098
- ING1 (inhibitor of growth family member 1): S126 (neXtProt); PMID 17585055
- IREB2: S157 (SIGNOR); PMID 18574241
- JUN: S243 (neXtProt); S63 (neXtProt); S73 (neXtProt); PMID 1328860
- KAT5: S86 (HPRD); S90 (HPRD); S119 (HPRD); S123 (HPRD); S86 (SIGNOR); S90 (SIGNOR); S90 (UniProt); PMID 12468530, 18669648, 16103124
- KAT7: T85 (SIGNOR); T88 (SIGNOR); T85 (UniProt); T88 (UniProt); PMID 18250300, 16964243
- KDM5B: S1456 (SIGNOR); PMID 31776402
- KHDRBS1: T317 (HPRD); T317 (SIGNOR); PMID 9315091
- KIF11: T926 (HPRD); T926 (SIGNOR); T926 (UniProt); PMID 16565220, 19007248, 19413330, 19664994, 19691289, 20068230, 20068231, 8548803, 9235942, 19001501
- KIF20B: T1604 (HPRD); T1644 (neXtProt); T1644 (SIGNOR); T1644 (UniProt); PMID 11470801
- KIF22: T463 (SIGNOR); PMID 12727876
- KIF2C: T537 (SIGNOR); PMID 20368358
- KIF4A: T1161 (SIGNOR); PMID 29771379
- KMT5A: S100 (SIGNOR); PMID 20966048
- KRT18: S34 (HPRD); S34 (SIGNOR); S34 (UniProt); PMID 15368451, 18669648, 19007248, 19415658, 20068231, 9524113
- KRT8: S432 (SIGNOR); PMID 9524113
- LATS1: S613 (HPRD); T490 (HPRD); S613 (neXtProt); T490 (neXtProt); S613 (SIGNOR); PMID 12372621, 18691976
- LBR: S71 (neXtProt); S86 (neXtProt); S71 (SIGNOR); S71 (UniProt); S86 (UniProt); PMID 14718546, 21795390
- LIG1: S76 (SIGNOR); PMID 12851383
- LMNA: S22 (HPRD); S392 (HPRD); T19 (HPRD); S22 (neXtProt); S392 (neXtProt); S22 (SIGNOR); S390 (SIGNOR); S392 (SIGNOR); PMID 16565220, 16964243, 17287340, 17924679, 18212344, 18452278, 18491316, 18669648, 18691976, 18707149, 18767875, 19007248 and 14 more
- LMNB1: S23 (HPRD); PMID 16565220, 16964243, 17287340, 18669648, 18691976, 18767875, 19007248, 19413330, 19415658, 19651622, 19664994, 19664995 and 4 more
- MAP2K1 (mitogen-activated protein kinase kinase 1): T286 (SIGNOR); T292 (SIGNOR); PMID 8114697
- MAP4 (microtubule associated protein 4): S696 (HPRD); S787 (HPRD); S696 (neXtProt); S787 (neXtProt); S696 (SIGNOR); S787 (SIGNOR); PMID 11683421, 20068231, 9398320, 19415658, 19664995, 19691289, 10791892
- MAPK6: S684 (neXtProt); S684 (SIGNOR); S688 (SIGNOR); S705 (SIGNOR); T698 (SIGNOR); PMID 20236090
- MAPT (microtubule associated protein tau): T95 (HPRD); T153 (HPRD); S202 (neXtProt); S235 (neXtProt); S404 (neXtProt); T153 (neXtProt); T205 (neXtProt); T212 (neXtProt); T231 (neXtProt); PMID 9614189
- MCL1 (MCL1 apoptosis regulator, BCL2 family member): T92 (RLIMS-P); T92 (SIGNOR); PMID 27738316, 20526282
- MCM3: S112 (RLIMS-P); PMID 18524952
- MCM4: S32 (HPRD); S88 (HPRD); T110 (HPRD); T19 (HPRD); T7 (HPRD); S32 (neXtProt); S88 (neXtProt); T110 (neXtProt); T19 (neXtProt); T7 (neXtProt); T19 (SIGNOR); PMID 12714602, 18669648, 20068231, 16519687, 17924679, 16964243
- MCTS1: S118 (UniProt); PMID 17016429
- MDM4: S96 (neXtProt); S96 (SIGNOR); PMID 15735705
- MEF2C: S396 (HPRD); PMID 16478538
- MISP: S214 (UniProt); S284 (UniProt); S382 (UniProt); S575 (UniProt); S78 (UniProt); T164 (UniProt); T172 (UniProt); T224 (UniProt); T287 (UniProt); T377 (UniProt); PMID 20068231, 18669648, 23509069, 18220336
- MLST8: T51 (UniProt); PMID 34741373
- MPHOSPH8: S149 (UniProt); S164 (UniProt); T334 (UniProt); T385 (UniProt); PMID 18669648, 23416073
- MPLKIP: S104 (SIGNOR); S93 (SIGNOR); T120 (SIGNOR); PMID 17310276
- MYOD1: S200 (RLIMS-P); S5 (RLIMS-P); S200 (SIGNOR); S5 (SIGNOR); PMID 17014844, 14749395, 21902831
- NANOG (Nanog homeobox): S71 (neXtProt); PMID 24678451
- NCKAP5L: S440 (UniProt); S451 (UniProt); S470 (UniProt); S477 (UniProt); S571 (UniProt); S577 (UniProt); S767 (UniProt); PMID 16964243, 26549230, 18669648, 23186163
- NCOA3: S728 (SIGNOR); PMID 22163316
- NDE1: S239 (HPRD); T215 (HPRD); PMID 12556484, 18669648, 20068231
- NDEL1 (nudE neurodevelopment protein 1 like 1): S242 (neXtProt); T219 (neXtProt); T245 (neXtProt); S242 (UniProt); T219 (UniProt); T245 (UniProt); PMID 12556484, 20068231, 18669648
- NEDD1 (NEDD1 gamma-tubulin ring complex targeting factor): T550 (SIGNOR); T550 (UniProt); PMID 19509060
- NES: T315 (HPRD); PMID 11278541, 12832492, 18669648, 20068231
- NFAT5: T135 (SIGNOR); PMID 21209322
- NIFK: T238 (neXtProt); PMID 16244663
- NINL: S185 (SIGNOR); S589 (SIGNOR); PMID 20890132
- NME1 (NME/NM23 nucleoside diphosphate kinase 1): S120 (SIGNOR); PMID 18234856
- NPM1: T219 (HPRD); T234 (HPRD); T237 (HPRD); T205 (HPRD); T208 (HPRD); S70 (SIGNOR); T199 (SIGNOR); T234 (SIGNOR); T237 (SIGNOR); T199 (UniProt); T219 (UniProt); T234 (UniProt); T237 (UniProt); PMID 12058066, 20068231, 11278991, 17287340, 19933706, 14670079, 18669648
- NSFL1C: S140 (HPRD); S140 (SIGNOR); PMID 12810701, 18669648, 19651622, 20068231
- NUMA1: T2055 (SIGNOR); S2087 (UniProt); T2015 (UniProt); T2055 (UniProt); T2106 (UniProt); PMID 23921553, 23186163, 16964243
- NUP210: S1881 (HPRD); PMID 18669648, 20068231, 8672508
- NUP50: S221 (SIGNOR); PMID 19767751
- NUP98: S612 (SIGNOR); S623 (SIGNOR); T670 (SIGNOR); PMID 21335236
- NUSAP1: T300 (neXtProt); T338 (neXtProt); T300 (SIGNOR); T338 (SIGNOR); PMID 22101338
- ORC1: S258 (SIGNOR); S273 (SIGNOR); T375 (SIGNOR); PMID 11931757
- PBK: T9 (HPRD); T9 (SIGNOR); PMID 15541388, 19413330, 20068231
- PHF8: S120 (UniProt); S69 (UniProt); PMID 20622854
- PIK3C2A: S259 (neXtProt); S259 (SIGNOR); PMID 12719431
- PIK3C3: T159 (SIGNOR); PMID 20513426
- PIP5K1C: S650 (UniProt); PMID 15738269
- PITPNM1 (phosphatidylinositol transfer protein membrane associated 1): S382 (neXtProt); T287 (neXtProt); S382 (SIGNOR); T287 (SIGNOR); S382 (UniProt); T287 (UniProt); PMID 15125835
- PLEC (plectin): T4539 (HPRD); T4402 (HPRD); T4406 (HPRD); T4370 (HPRD); T4380 (HPRD); T4388 (HPRD); T4539 (neXtProt); T4539 (SIGNOR); PMID 8626512, 19709076
- PML (PML nuclear body scaffold): S518 (UniProt); PMID 17081983
- PPP1CA: T320 (neXtProt); T320 (SIGNOR); PMID 22367880, 12202491
- PPP1R12A: S432 (neXtProt); S473 (neXtProt); S601 (neXtProt); S473 (UniProt); PMID 18477460
- PPP1R13L: S113 (SIGNOR); S84 (SIGNOR); PMID 30105797
- PRC1: T470 (UniProt); T481 (UniProt); PMID 17351640
- PRDX1: T90 (SIGNOR); T90 (UniProt); PMID 11986303
- PTHLH: T121 (SIGNOR); PMID 10373465
- PTPN1 (protein tyrosine phosphatase non-receptor type 1): S386 (HPRD); S386 (neXtProt); S386 (SIGNOR); S386 (UniProt); PMID 8491187, 9600099, 23348582, 23186163
- PTPN2: S304 (HPRD); S304 (neXtProt); S304 (SIGNOR); PMID 15030318, 18669648, 18767875, 19413330, 19651622, 20068231
- PTTG1 (PTTG1 regulator of sister chromatid separation, securin): S165 (HPRD); S165 (SIGNOR); S165 (UniProt); PMID 10656688, 18669648, 18767875, 19651622, 19664995, 20058876, 20068230, 20068231
- PTTG2: S165 (neXtProt); S165 (SIGNOR); PMID 10656688
- RAB11FIP3: S102 (SIGNOR); S102 (UniProt); PMID 22401586
- RAB1A: S194 (UniProt); PMID 1902553
- RAB4A (RAB4A, member RAS oncogene family): S204 (HPRD); S204 (UniProt); PMID 1425574
- RAB5B: S123 (HPRD); S123 (neXtProt); S123 (SIGNOR); PMID 10403367
- RACGAP1 (Rac GTPase activating protein 1): T588 (HPRD); PMID 16565220, 16964243, 18201571, 18669648, 20068231
- RAD9A: S277 (neXtProt); S328 (neXtProt); S336 (neXtProt); T355 (neXtProt); S277 (SIGNOR); S328 (SIGNOR); S336 (SIGNOR); T292 (SIGNOR); T355 (SIGNOR); PMID 12734188
- RANGAP1 (Ran GTPase activating protein 1): S428 (SIGNOR); S442 (SIGNOR); T409 (SIGNOR); PMID 15037602
- RAP1GAP: S484 (HPRD); S484 (SIGNOR); PMID 1406653, 18669648, 18767875, 20068231
- RB1: S249 (HPRD); S807 (HPRD); S811 (HPRD); T252 (HPRD); T373 (HPRD); S249 (neXtProt); S807 (neXtProt); S811 (neXtProt); T252 (neXtProt); T373 (neXtProt); S249 (SIGNOR); S807 (SIGNOR); S811 (SIGNOR); T252 (SIGNOR); T373 (SIGNOR); S249 (UniProt); S807 (UniProt); S811 (UniProt); T252 (UniProt); T373 (UniProt); PMID 1756735, 18669648, 19651622, 19664994, 19664995, 20058876, 20068231, 15084261
- RBBP5 (RB binding protein 5, histone lysine methyltransferase complex subunit): S497 (UniProt); T252 (UniProt); PMID 7558034
- RBBP8: T847 (UniProt); PMID 19202191
- RCC1: S2 (HPRD); S11 (neXtProt); S2 (neXtProt); S387 (neXtProt); T274 (neXtProt); PMID 15014043, 18568422
- RECQL5: S727 (UniProt); PMID 23186163
- RGCC (regulator of cell cycle): T111 (HPRD); T111 (UniProt); PMID 11687586
- RNMT: T77 (SIGNOR); PMID 26942677
- RPA2: S23 (HPRD); S29 (HPRD); S23 (SIGNOR); S29 (SIGNOR); S29 (UniProt); PMID 20068231, 9295339, 1318195
- RPS3: T221 (neXtProt); T221 (SIGNOR); T221 (UniProt); PMID 21871177, 16964243
- RPS6KB1: S394 (HPRD); S434 (HPRD); S394 (SIGNOR); S434 (SIGNOR); T444 (SIGNOR); PMID 12586835, 18669648, 9271440, 11705993, 15774499
- RPTOR: S696 (SIGNOR); T706 (SIGNOR); PMID 20169205
- RRM2: S20 (HPRD); S20 (SIGNOR); T33 (SIGNOR); PMID 17924679, 18669648, 18767875, 19413330, 19415658, 19664995, 20058876, 9990288, 22632967
- RUNX1: S21 (SIGNOR); S249 (SIGNOR); S266 (SIGNOR); S276 (SIGNOR); S397 (SIGNOR); T273 (SIGNOR); PMID 21059642, 16046550, 17015473
- RUNX2: S465 (neXtProt); S465 (SIGNOR); S451 (UniProt); PMID 16407259
- SAMHD1: T592 (RLIMS-P); T592 (SIGNOR); T592 (UniProt); PMID 24623419, 25847232, 23602554, 17081983
- SGO1: T346 (SIGNOR); PMID 24055156
- SIRT1: S540 (SIGNOR); PMID 19107194
- SIRT2: S368 (SIGNOR); PMID 17488717
- SLBP: T62 (SIGNOR); T62 (UniProt); PMID 18490441, 12588979
- SP1: T739 (SIGNOR); PMID 20150555
- SPAG5: S135 (RLIMS-P); S249 (RLIMS-P); PMID 27325694
- SQSTM1 (sequestosome 1): S272 (SIGNOR); T269 (SIGNOR); PMID 20974803
- SREBF1: S439 (SIGNOR); PMID 16880739
- STAT3: S727 (RLIMS-P); PMID 16669628
- STIM1: S668 (SIGNOR); PMID 19881501
- STIP1: T198 (neXtProt); T332 (neXtProt); PMID 14754904
- STK3: S385 (RLIMS-P); PMID 27566175
- STMN1: S25 (HPRD); S38 (HPRD); S25 (UniProt); S38 (UniProt); PMID 11135364, 16964243, 17287340, 17693683, 17924679, 18212344, 18452278, 18491316, 18669648, 18707149, 18767875, 19413330 and 12 more
- STMN2: S73 (HPRD); PMID 9126608, 9525956
- SUN1 (Sad1 and UNC84 domain containing 1): S48 (SIGNOR); PMID 25482198
- SYN3: S470 (neXtProt); S470 (SIGNOR); S470 (UniProt); PMID 14732590
- TEX14: T618 (SIGNOR); T727 (SIGNOR); T728 (SIGNOR); PMID 22405274
- TK1: S13 (HPRD); S13 (SIGNOR); PMID 14697231, 19413330, 20068231, 9575153, 12435275
- TOP1: S112 (neXtProt); S394 (neXtProt); PMID 18408216
- TOP2A: S1213 (HPRD); S1247 (HPRD); S1354 (HPRD); S1361 (HPRD); S1393 (HPRD); S1247 (SIGNOR); S1354 (SIGNOR); S1361 (SIGNOR); S1393 (SIGNOR); PMID 12569090, 16565220, 16964243, 18452278, 18669648, 18691976, 19007248, 19415658, 19651622, 19664995, 19691289, 20058876 and 8 more
- TP53: S315 (neXtProt); S315 (SIGNOR); S315 (UniProt); PMID 20808790, 24173284, 10884347
- TP73 (tumor protein p73): T86 (HPRD); T86 (SIGNOR); PMID 12676926
- TPPP: S160 (UniProt); S18 (UniProt); S45 (UniProt); T14 (UniProt); PMID 17693641, 18669648
- TSC1: S584 (HPRD); T1047 (HPRD); T417 (HPRD); S584 (SIGNOR); T1047 (SIGNOR); T417 (SIGNOR); PMID 14551205
- TUBB (tubulin beta class I): S172 (UniProt); PMID 16371510
- TUBB1: S172 (UniProt); PMID 16371510
- TUBB2A: S172 (UniProt); PMID 16371510
- TUBB2B: S172 (UniProt); PMID 16371510
- TUBB3: S172 (UniProt); PMID 16371510
- TUBB4A: S172 (UniProt); PMID 16371510
- TUBB4B: S172 (UniProt); PMID 16371510
- TUBB6: S172 (UniProt); PMID 16371510
- TUBB8: S172 (UniProt); PMID 16371510
- TUBB8B: S172 (UniProt); PMID 16371510
- UBA1: S4 (HPRD); S835 (HPRD); S4 (neXtProt); S835 (neXtProt); S4 (SIGNOR); S835 (SIGNOR); PMID 20068231, 7673335, 18669648, 19413330, 19651622, 7724583, 9099746
- UBE2A: S120 (HPRD); S90 (HPRD); S120 (SIGNOR); PMID 11953320
- UBE2I: S71 (UniProt); PMID 22509284
- UHRF1: S639 (UniProt); PMID 16964243
- USP16: S552 (SIGNOR); PMID 24013421
- VIM: S56 (HPRD); S55 (neXtProt); S56 (RLIMS-P); S55 (SIGNOR); S56 (UniProt); PMID 15345747, 16565220, 16964243, 17287340, 17924679, 18212344, 18491316, 18578522, 18669648, 18691976, 18707149, 18767875 and 12 more
- WAC: T244 (SIGNOR); T457 (SIGNOR); T471 (SIGNOR); T482 (SIGNOR); PMID 30021153
- WEE1: S123 (SIGNOR); S123 (UniProt); PMID 15070733, 16085715
- WWC1: S542 (UniProt); S931 (UniProt); PMID 22784093, 18669648
- ZC3HC1: S395 (SIGNOR); PMID 17389604
